Dibenzofurans, Polychlorinated
Homo sapiens, Comparative Toxicogenomics Database, MeSH D000072338

Dibenzofurans, Polychlorinated results in increased expression of protein:
- CDKN1A (PMID 12203118)

Interactions in context:
- [Polychlorinated Dibenzodioxins co-treated with Dibenzofurans, Polychlorinated] results in increased expression of AHR mRNA (PMID 17850846)
- [Polychlorinated Dibenzodioxins co-treated with Polychlorinated Biphenyls co-treated with Hydrocarbons, Chlorinated co-treated with Dibenzofurans, Polychlorinated] results in increased expression of AHR mRNA (PMID 16650473)
- [Polycyclic Aromatic Hydrocarbons co-treated with Polychlorinated Biphenyls co-treated with Hydrocarbons, Chlorinated co-treated with Dibenzofurans, Polychlorinated] results in increased expression of AHR mRNA (PMID 16650473)
- [Polychlorinated Dibenzodioxins co-treated with Polychlorinated Biphenyls co-treated with Hydrocarbons, Chlorinated co-treated with Dibenzofurans, Polychlorinated] results in increased expression of CYP11B2 mRNA (PMID 16650473)
- [Polycyclic Aromatic Hydrocarbons co-treated with Polychlorinated Biphenyls co-treated with Hydrocarbons, Chlorinated co-treated with Dibenzofurans, Polychlorinated] results in increased expression of CYP11B2 mRNA (PMID 16650473)
- [Polychlorinated Dibenzodioxins co-treated with Polychlorinated Biphenyls co-treated with Hydrocarbons, Chlorinated co-treated with Dibenzofurans, Polychlorinated] results in increased activity of CYP1A protein (PMID 16650473)
- [Polycyclic Aromatic Hydrocarbons co-treated with Polychlorinated Biphenyls co-treated with Hydrocarbons, Chlorinated co-treated with Dibenzofurans, Polychlorinated] results in increased activity of CYP1A protein (PMID 16650473)
- CYP1A1 gene affects the susceptibility to Dibenzofurans, Polychlorinated (PMID 16407087)
- CYP1A1 gene polymorphism affects the abundance of Dibenzofurans, Polychlorinated (PMID 23528250)
- [Polychlorinated Biphenyls co-treated with Dibenzofurans, Polychlorinated] results in increased activity of CYP1A2 protein (PMID 17051818)
- [Polychlorinated Dibenzodioxins co-treated with Dibenzofurans, Polychlorinated] results in increased expression of CYP1A2 mRNA (PMID 17850846)
- [Polychlorinated Dibenzodioxins co-treated with Dibenzofurans, Polychlorinated] results in increased expression of CYP1B1 mRNA (PMID 17850846)
- [Polychlorinated Dibenzodioxins co-treated with Polychlorinated Biphenyls co-treated with Hydrocarbons, Chlorinated co-treated with Dibenzofurans, Polychlorinated] results in decreased expression of CYP21A2 mRNA (PMID 16650473)
- [Polycyclic Aromatic Hydrocarbons co-treated with Polychlorinated Biphenyls co-treated with Hydrocarbons, Chlorinated co-treated with Dibenzofurans, Polychlorinated] results in decreased expression of CYP21A2 mRNA (PMID 16650473)
- [Polychlorinated Dibenzodioxins co-treated with Polychlorinated Biphenyls co-treated with Hydrocarbons, Chlorinated co-treated with Dibenzofurans, Polychlorinated] results in decreased expression of HSD3B2 mRNA (PMID 16650473)
- [Polycyclic Aromatic Hydrocarbons co-treated with Polychlorinated Biphenyls co-treated with Hydrocarbons, Chlorinated co-treated with Dibenzofurans, Polychlorinated] results in decreased expression of HSD3B2 mRNA (PMID 16650473)
- [Polychlorinated Dibenzodioxins co-treated with Dibenzofurans, Polychlorinated] results in increased expression of TP53 mRNA (PMID 17850846)

Effects on cell and tissue processes:
- Dibenzofurans, Polychlorinated results in decreased learning or memory, in Brain (PMID 18288316)
- Dibenzofurans, Polychlorinated affects regulation of blood pressure, in Cardiovascular System (PMID 17624515)
